NADP-specific glutamate dehydrogenase 1 (GDH1, YOR375C, UniProt P07262); also called NADP-GDH 1, NADP-dependent glutamate dehydrogenase 1

Organism: Saccharomyces cerevisiae S288C
EC: 1.4.1.4
General function: Involved in oxidoreductase activity
Specific function: L-glutamate + H(2)O + NADP(+) = 2-oxoglutarate + NH(3) + NADPH

Reactions
NADPH + Ammonium + hydron + Oxoglutaric acid => water + NADP + L-Glutamic acid
Ammonia + Oxoglutaric acid + hydron + NADPH => L-Glutamic acid + water + NADP
Oxoglutaric acid + NADPH + hydron + Ammonium => NADP + L-Glutamic acid + water

Pathways
Glutamate Metabolism (PW002376); Nitrogen metabolism (PW002504); Alanine, aspartate and glutamate metabolism (ec00250); Arginine and proline metabolism (ec00330); Nitrogen metabolism (ec00910)

Metabolites
Ammonia; Oxoglutaric acid; L-Glutamic acid; Ammonium; NADPH; NADP; hydron; water

Gene Ontology
Function: oxidoreductase activity; catalytic activity; binding; oxidoreductase activity, acting on the CH-NH2 group of donors, NAD or NADP as acceptor; oxidoreductase activity, acting on the CH-NH2 group of donors
Process: oxidation reduction; metabolic process; cellular metabolic process; cellular amino acid and derivative metabolic process; cellular amino acid metabolic process

References
PMID 2989290, PMID 2932370, PMID 9169874, PMID 8935650, PMID 14562106, PMID 12872131